HNRNPH2: innate immunity interactions
Curated in InnateDB. Organism: Homo sapiens.

ADRB2 interacts with HNRNPH2 (physical association). coimmunoprecipitation, epithelial cell, embryonic kidney cell line, PMID 23798571
EED interacts with HNRNPH2 (physical association). anti bait coimmunoprecipitation, epithelial cell, prostate gland, PMID 24457600; affinity chromatography technology, PMID 24457600
RAD21 interacts with HNRNPH2 (physical association). two hybrid, PMID 22145905